PhnF regulon
Roseovarius sp. 217, RegPrecise 3

Biological process: Phosphonate utilization
Regulator family: GntR/Others
Regulator locus tag: ROS217_04230
Regulog: PhnF - Rhodobacterales
Regulator type: Transcription factor
Regulation mode: repressor
Size: 10 genes in 2 operons
Method: comparative genomics reconstruction; positions are relative to the first gene's start codon

Regulated operons:
Operon phnG-phnH-phnI-Pden_0043-phnJ-phnK-corA-phnL-phnN
  Site: TTGTATAGTGATATCGACAA at -49 (score 5.5)
  phnG (ROS217_04235): Methylphosphonate degradation complex, carbon-phosphorus lyase subunit PhnG
  phnH (ROS217_04240): Methylphosphonate degradation complex, carbon-phosphorus lyase subunit PhnH
  phnI (ROS217_04245): Methylphosphonate degradation complex, carbon-phosphorus lyase subunit PhnI
  Pden_0043 (ROS217_04250): Hydrolase, haloacid dehalogenase-like family
  phnJ (ROS217_04255): Methylphosphonate degradation complex, carbon-phosphorus lyase subunit PhnJ
  phnK (ROS217_04260): Methylphosphonate degradation complex, carbon-phosphorus lyase subunit PhnK
  corA (ROS217_04265): magnesium/cobalt transport protein, MIT family
  phnL (ROS217_04270): Methylphosphonate degradation complex, carbon-phosphorus lyase subunit PhnL
  phnN (ROS217_04275): Ribose 1,5-bisphosphokinase activity (phosphoribosyl diphosphate forming)
Operon phnF
  Site: TTGTCGATATCACTATACAA at -85 (score 5.4)
  phnF (ROS217_04230): Transcriptional regulator for phosphonate utilization, GntR family
